Pathway figure: Identification of acetylation-dependent regulatory mechanisms that govern the oncogenic functions of Skp2
Paper: Identification of acetylation-dependent regulatory mechanisms that govern the oncogenic functions of Skp2. Zhiwei Wang, et al. Oncotarget. 2012 Nov;3(11):1294-1300. PMC3717793, F1
Text mining of the figure suggests these Homo sapiens genes: CDH1, RBX1, FOXO1, TOB1, CUL1, SKP1, SKP2

Caption: The SCF (Skp1-Cullin 1-F-box) complex consists of four components: Skp1, Rbx1, Cullin1, and the F-box protein. While Skp2 recognizes its downstream substrates, cullin1-Rbx1 complex catalyzes the ubiquitin transfers from E2 to the substrates for targeted degradation by 26S-proteasome. The multiple substrates including p21, p27, p57, p130, Tob1, FOXO1, E-cadherin, and c-Myc have been identified.
